Ligand: A0A0R4J0P4
Organism: Mus musculus

Receptors in cell-cell communication lists:
Il17ra (Interleukin-17 receptor A): listed by OmniPath ligrecextra; stimulation; PMID 21993848
Il17rc (Interleukin-17 receptor C): listed by OmniPath ligrecextra
Il17re (Interleukin-17 receptor E): listed by OmniPath ligrecextra; stimulation; PMID 21993849, 21993848